SO3-3-beta-D-galactosyl-(1->3)-N-acetyl-beta-D-galactosaminyl-(1->4)-beta-D-galactosyl-(1->4)-beta-D-glucosyl-(11')-ceramide(1-)
============================================================

SwissLipids class SLM:000782033.
Parent class: Ganglioside
Formula: C30H49N2O26SR2
SMILES: O[C@H]1[C@H](O[C@@H](O[C@@H]2[C@H]([C@H](O[C@@H]3[C@H](O)[C@H]([C@H](O[C@@H]4[C@H](O[C@@H](OC[C@@H]([C@@H](*)O)NC(=O)*)[C@@H]([C@H]4O)O)CO)O[C@@H]3CO)O)O[C@H](CO)[C@@H]2O)NC(C)=O)[C@@H]([C@H]1OS(=O)(=O)[O-])O)CO
ChEBI: CHEBI:142159
Subclasses: Ganglioside SM1b(d18:1(4E)); Ganglioside SM1b(d18:0); Ganglioside SM1b(t18:0); Ganglioside SM1b(d20:0); Ganglioside SM1b(d20:1(4E))